Klk4 (MGI:MGI:1861379)
GO-CAM causal activity model. Organism: Mus musculus.

Annotated activities:
- Klk4 acts causally upstream of or within amelogenesis [mutant phenotype: PMID 21454549]
- Klk4 acts causally upstream of or within extracellular matrix disassembly (occurs in enamel organ) [mutant phenotype: PMID 22243248]
- Klk4 acts causally upstream of or within protein catabolic process (occurs in enamel organ) [mutant phenotype: PMID 22243248]